Regulated entity: Spliceosomal_snRNP_assembly
Type: phenotype
Organism: Homo sapiens
Identifier: SIGNOR-PH79

Curated causal relations that act on it:
- CWC27 (Spliceosome-associated protein CWC27 homolog) up-regulates Spliceosomal_snRNP_assembly (phenotype) (indirect).
  Evidence (PMID 11991638; Homo sapiens): Purification and characterization of native pliceosomes suitable for three-dimensional structural analysis
- SF3a (complex: SF3A3, SF3A2, SF3A1) up-regulates Spliceosomal_snRNP_assembly (phenotype) (indirect).
  Evidence (PMID 8349644; Homo sapiens): Components required for the splicing of nuclear messenger RNA precursors in vitro have been isolated from HeLa cells. Here we describe the separation of splicing factor SF3 into two components, SF3a and SF3b. SF3a has been purified to homogeneity by a combination of ion-exchange chromatography, gel filtration, and glycerol gradient sedimentation. It consists of a complex of three polypeptides of 60, 66, and 120 kDa.
- SF3b (complex: SF3B1, SF3B2, SF3B3, SF3B4, PHF5A, SF3B5, SF3B6) up-regulates Spliceosomal_snRNP_assembly (phenotype) (indirect).
  Evidence (PMID 32140746; Homo sapiens): The SF3b complex is an intrinsic component of the functional U2 small nuclear ribonucleoprotein (snRNP). As U2 snRNP enters nuclear pre-mRNA splicing, SF3b plays key roles in recognizing the branch point sequence (BPS) and facilitating spliceosome assembly and activation.
- SMN complex (complex: GEMIN2, GEMIN4, SMN1, GEMIN5, GEMIN6, GEMIN7, DDX20) up-regulates Spliceosomal_snRNP_assembly (phenotype) (indirect).
  Evidence (PMID 9323129; Homo sapiens): These findings suggest a role for SMN and SIP1 in spliceosomal snRNP biogenesis and function and provide a likely molecular mechanism for the cause of SMA
- U2AF1/U2AF2 (complex: U2AF2, U2AF1) up-regulates Spliceosomal_snRNP_assembly (phenotype) (indirect).
  Evidence (PMID 11739736; Homo sapiens): The essential splicing factor U2AF (U2 auxiliary factor) is a heterodimer composed of 65-kDa (U2AF(65)) and 35-kDa (U2AF(35)) subunits. U2AF(35) has multiple functions in pre-mRNA splicing. First, U2AF(35) has been shown to function by directly interacting with the AG at the 3' splice site. Second, U2AF(35) is thought to play a role in the recruitment of U2AF(65) by serine-arginine-rich (SR) proteins in enhancer-dependent splicing.
- ZRSR2/U2AF2 (complex: U2AF2, ZRSR2) up-regulates Spliceosomal_snRNP_assembly (phenotype) (indirect).
  Evidence (PMID 11739736; Homo sapiens): The essential splicing factor U2AF (U2 auxiliary factor) is a heterodimer composed of 65-kDa (U2AF(65)) and 35-kDa (U2AF(35)) subunits. U2AF(35) has multiple functions in pre-mRNA splicing. First, U2AF(35) has been shown to function by directly interacting with the AG at the 3' splice site. Second, U2AF(35) is thought to play a role in the recruitment of U2AF(65) by serine-arginine-rich (SR) proteins in enhancer-dependent splicing.